CDK5 (Homo sapiens): relations recorded in PhosphoSitePlus

CDK5 changes the state of CRMP1 [PMID 12372285, 14685275, 16611631, 17607942, 18003833, 18510355 and 6 more]; DPYSL2 [PMID 10757975, 12372285, 14685275, 15466863, 15652488, 16611631 and 49 more]; DPYSL3 [PMID 12372285, 14685275, 15466863, 16611631, 17607942, 18578522 and 27 more]; MAPT [PMID 7706316, 8318230, 8506352, 8858002, 8930358, 8999860 and 278 more].
CDK5 controls phosphorylation of ACSS2 [PMID 18669648, 20068231, 21413766, 21983960, 22424773, 22617229 and 13 more]; ADD1 [PMID 20068231, 21406692, 21712546, 21857030, 22424773, 22617229 and 7 more]; ADD2 [PMID 18510355, 19413330, 20363803, 20886841, 21406692, 21606488 and 8 more]; AGAP2 [PMID 18487454]; AMFR [PMID 18669648, 21712546, 24719451, 25814448, 27251275, 28528366]; AMPH [PMID 11113134, 17419807, 18510355, 27251275]; APEX1 [PMID 21727086]; APP [PMID 10341243, 10936190, 11146006, 11517218, 14557249, 14970211 and 10 more]; AR [PMID 7565807, 11396978, 12015328, 15684382, 17043241, 17325038 and 26 more]; ATM [PMID 19151707]; AXIN1 [PMID 20363803, 21940452, 23312004, 23749302, 24275569, 24719451]; BACE1 [PMID 26317805]; BAG3 [PMID 16964243, 18220336, 18669648, 18691976, 19276368, 19413330 and 16 more]; BIN1 [PMID 21983960, 23312004, 25159151, 27251275, 27281782, 31065832]; CCDC88A [PMID 18669648, 20815410, 21659604, 21712546, 21983960, 23749302 and 5 more]; CDK5R1 [PMID 17121855, 18326489, 20033852, 20976519, 22467861, 26469698 and 1 more]; CLASP2 [PMID 19638411, 21983960, 22467876]; CLOCK [PMID 23312004, 24235147, 25159151, 25850435]; CRMP1 [PMID 16611631, 18003833, 18510355, 18847512, 20886841, 21712546 and 3 more]; CTNNB1 [PMID 17009320, 17494752, 18452278, 18578522, 18707149, 19664994 and 23 more]; DBN1 [PMID 15302935, 16674116, 17287340, 17494752, 18088087, 18187866 and 58 more]; DCX [PMID 30625347]; DDHD1 [PMID 18691976, 20363803, 21712546, 21983960, 22115753, 22496350 and 8 more]; DLC1 [PMID 24782546, 25452387, 27251275]; DNM1 [PMID 17376771, 19651622, 20071362, 20363803, 22617229, 23312004 and 1 more].
CDK5 controls phosphorylation of DNM1L [PMID 17494752, 17924679, 18088087, 18187866, 18234856, 18669648 and 114 more]; DNMT1 [PMID 17287340, 18669648, 20068231, 20363803, 21565170, 21712546 and 22 more]; DPYSL2 [PMID 10757975, 15466863, 15652488, 16611631, 16964243, 17683481 and 46 more]; DPYSL3 [PMID 15466863, 16611631, 18578522, 19651622, 19764811, 20071362 and 24 more]; DRD2 [PMID 24391960]; EFHD2 [PMID 16964243, 17287340, 17446864, 17924679, 18212344, 18234856 and 45 more]; ELAVL1 [PMID 17924679, 18220336, 18234856, 18593881, 18669648, 18847512 and 41 more]; EPRS1 [PMID 16964243, 17287340, 17924679, 18220336, 18452278, 18491316 and 51 more]; FBXO22 [PMID 34795058]; FOXO1 [PMID 17038621, 18356527, 18408765, 18786403, 21441927, 23469153 and 2 more]; FZR1 [PMID 18669648, 18818692, 19690332, 21712546, 22115753, 23186163 and 8 more]; HDAC5 [PMID 20068231, 20716686, 21081666, 21712546, 22243750, 23161540 and 7 more]; HIF1A [PMID 21712546, 22617229, 24719451, 25159151, 27027353]; HSP90AA1 [PMID 23749302, 24962213, 27251275, 35941759]; HTR1A [PMID 30712943]; HTR6 [PMID 32047117]; HTRA2 [PMID 17906618, 21701498]; HTT [PMID 15911879, 16782707, 16964243, 17611284, 18088087, 18669648 and 33 more]; KCNAB2 [PMID 12604245, 21357749, 24719451]; KCNQ2 [PMID 27621207]; KDR [PMID 27438154]; LMNA [PMID 7925482, 15302935, 16083285, 16565220, 16674116, 16964243 and 72 more]; LMTK2 [PMID 22220831, 23186163, 23312004, 23749302, 24719451, 25159151 and 1 more]; LRRK2 [PMID 26930193]; MAP2K1 [PMID 8114697, 9351825, 10567369, 12609978, 14993270, 19574224 and 7 more].
CDK5 controls phosphorylation of MAPT [PMID 7706316, 8318230, 8506352, 8858002, 8930358, 8999860 and 277 more]; MCL1 [PMID 18676833, 20526282, 21368834, 25850435, 26205817, 26219338 and 2 more]; MEF2A [PMID 12586839, 12691662, 15340086, 16484498, 21983960, 22424773 and 8 more]; MEF2D [PMID 16356933, 21983960, 23186163, 23312004, 23749302, 23836654 and 9 more]; MYC [PMID 1651323, 8386367, 10551811, 10866684, 11018017, 11243879 and 96 more]; NDE1 [PMID 16682949, 22067460, 24719451, 25159151, 26206584, 27251275]; NEFL [PMID 16452125, 20860994]; NFAT5 [PMID 21209322, 23186163, 23749302, 25159151, 25814448]; NFE2L2 [PMID 23312004, 25159151, 25909891, 27251275, 27281782, 31805502 and 1 more]; NOS3 [PMID 16270749, 19962452, 20213743, 23312004, 24275569, 27251275 and 4 more]; NR3C1 [PMID 12000743, 12351702, 15817653, 16125839, 17185395, 17391526 and 32 more]; PARP1 [PMID 18669648, 19415658, 19651622, 19690332, 19691289, 20068231 and 23 more]; PEBP1 [PMID 18669648, 19413330, 20068231, 21712546, 21983960, 23186163 and 8 more]; PHACTR3 [PMID 21487013]; PIK3C3 [PMID 20513426]; PIP5K1C [PMID 15738269, 30040488]; PKM [PMID 16964243, 17287340, 18088087, 18187866, 18212344, 18578522 and 62 more]; PLA2G4A [PMID 7766652, 8636128, 9468497, 11737068, 12370087, 12576304 and 23 more]; PLD2 [PMID 15979581, 18625302, 21712546, 24117733, 24719451, 27251275]; PMAIP1 [PMID 21145489, 21983960, 23312004, 23749302, 25829494, 26411306]; PPARG [PMID 20651683, 21892191, 26670611, 26740599, 27687725, 35450368 and 4 more]; PPFIA1 [PMID 21712546, 28760951]; PPP1CA [PMID 12202491, 14633703, 16387841, 16785988, 17202132, 17283141 and 37 more]; PPP1R2 [PMID 9405437, 11320080, 12697755, 12761178, 18062707, 21983960 and 3 more]; PRKN [PMID 15557340, 17327227, 22724072, 25216678, 34990728, 35256949].
CDK5 controls phosphorylation of PRMT1 [PMID 16946300, 17360941, 18083107, 18180459, 20007894, 20090780 and 8 more]; PRNP [PMID 24360565, 24719451, 25572400]; PSEN1 [PMID 12056836, 20456003]; PTK2 [PMID 11160818, 16964243, 17096371, 17117420, 17192257, 17240116 and 33 more]; PXN [PMID 14970194, 18042622, 18083107, 18180459, 18669648, 18691976 and 33 more]; RB1 [PMID 1756735, 8626527, 9190208, 9315635, 10069453, 10962560 and 122 more]; RPA2 [PMID 9139719, 9295339, 17035231, 17928296, 18289945, 19671522 and 43 more]; RPS6KB1 [PMID 23528009, 24652283, 30612880]; SEPTIN5 [PMID 17224448, 22424773, 23749302, 24719451, 25850435, 27251275]; SRC [PMID 7488156, 9271228, 10544291, 17192257, 18691976, 19369195 and 13 more]; STAT3 [PMID 7543024, 9153303, 9305919, 10521505, 10542198, 10660304 and 184 more]; STMN3 [PMID 22115753, 22577147, 23312004, 23749302, 24589734, 24719451 and 1 more]; STXBP2 [PMID 17716669]; TLN1 [PMID 18088087, 18452278, 18669648, 19363486, 19415658, 19651622 and 29 more]; TP53 [PMID 1406679, 8327466, 9363941, 9372954, 9733515, 9744860 and 471 more]; TPPP [PMID 15822905, 17693641, 18669648, 19413330, 20363803, 20886841 and 12 more]; TPX2 [PMID 16565220, 16964243, 17924679, 18212344, 18669648, 18691976 and 21 more]; TRIM59 [PMID 24719451, 31488827]; TRPC6 [PMID 20736484, 28877958]; USF2 [PMID 21983960, 23186163, 23312004, 24719451, 25238393, 27251275 and 2 more]; VIM [PMID 7983050, 15766329, 16140754, 16565220, 16629900, 16674116 and 77 more]; VRK3 [PMID 22115753, 22617229, 23186163, 27346674]; XDH [PMID 25831123].
CDK5 has its phosphorylation controlled by CSNK1A1 [PMID 9038181, 10500146, 16651438, 19276087].